Organism: Prochlorococcus marinus (strain MIT 9312)

Sub-pathway: agmatine from L-arginine
Step 1 of 1: Biosynthetic arginine decarboxylase, gene speA (PMT9312_0046), UniProt Q31DD8, EC 4.1.1.19
  L-arginine + H(+) = agmatine + CO2 [RHEA:17641]
  Cofactors: Mg(2+), pyridoxal 5'-phosphate
  Evidence for the pathway: by sequence model

Pathway: agmatine biosynthesis (amine and polyamine biosynthesis) in Prochlorococcus marinus (strain MIT 9312).
